RHEA:36935: (11E)-octadecenoyl-CoA + 2 Fe(II)-[cytochrome b5] + O2 + 2 H(+) = (9Z,11E)-octadecadienoyl-CoA + 2 Fe(III)-[cytochrome b5] + 2 H2O

Left side:
- (11E)-octadecenoyl-CoA [(11E)-octadecenoyl-CoA(4−)]: CHEBI:74296; formula C39H64N7O17P3S, charge -4; SMILES CCCCCC/C=C/CCCCCCCCCC(=O)SCCNC(=O)CCNC(=O)[C@H](O)C(C)(C)COP(=O)([O-])OP(=O)([O-])OC[C@H]1O[C@@H](n2cnc3c(N)ncnc32)[C@H](O)[C@@H]1OP(=O)([O-])[O-]
- O2 [dioxygen]: CHEBI:15379; formula O2, charge 0; SMILES O=O
- 2 x Fe(II)-[cytochrome b5]: GENERIC:10438; reactive part Fe(2+) (CHEBI:29033)
- 2 x H(+) [hydron]: CHEBI:15378; formula H, charge 1; SMILES [H+]
Right side:
- (9Z,11E)-octadecadienoyl-CoA [(9Z,11E)-octadecadienoyl-CoA(4−)]: CHEBI:74297; formula C39H62N7O17P3S, charge -4; SMILES CCCCCC/C=C/C=C\CCCCCCCC(=O)SCCNC(=O)CCNC(=O)[C@H](O)C(C)(C)COP(=O)([O-])OP(=O)([O-])OC[C@H]1O[C@@H](n2cnc3c(N)ncnc32)[C@H](O)[C@@H]1OP(=O)([O-])[O-]
- 2 x Fe(III)-[cytochrome b5]: GENERIC:10439; reactive part Fe(3+) (CHEBI:29034)
- 2 x H2O [water]: CHEBI:15377; formula H2O, charge 0; SMILES O
Reaction SMILES (left to right): CCCCCC/C=C/CCCCCCCCCC(=O)SCCNC(=O)CCNC(=O)[C@H](O)C(C)(C)COP(=O)([O-])OP(=O)([O-])OC[C@H]1O[C@@H](N2C=NC3=C2N=CN=C3N)[C@H](O)[C@@H]1OP(=O)([O-])[O-].[Fe+2].[Fe+2].O=O.[H+].[H+]>>CCCCCC/C=C/C=C\CCCCCCCC(=O)SCCNC(=O)CCNC(=O)[C@H](O)C(C)(C)COP(=O)([O-])OP(=O)([O-])OC[C@H]1O[C@@H](N2C=NC3=C2N=CN=C3N)[C@H](O)[C@@H]1OP(=O)([O-])[O-].[Fe+3].[Fe+3].[H]O[H].[H]O[H]
Status: approved, chemically balanced.

Enzymes curated in Swiss-Prot (2 proteins, 1 organisms):
- Caenorhabditis elegans: fat-7, Delta(9)-fatty-acid desaturase fat-7 (G5EGH6; physiological direction left-to-right; experimental; PMID:10872837); fat-6, Delta(9)-fatty-acid desaturase fat-6 (G5EGN2; physiological direction left-to-right; experimental; PMID:10872837)

Literature: PMID:10872837
